LPAR6: pathway-derived functional interactions
Reactome functional interaction network. Organism: Homo sapiens.

- LPAR6 is acted on by [catalysis, shared input] CYSLTR1, CYSLTR2.
- LPAR6 is functionally linked, without direction, to [same complex, shared input] GNA11, GNA14, GNA15, GNAQ, GNB1, GNG2.